Organism: Homo sapiens
Source: miRTarBase
Content: experimentally tested microRNA to target interactions; genes are those of the organism named

Repressed targets with strong evidence (5):
- BMI1 (BMI1 proto-oncogene, polycomb ring finger): Luciferase reporter assay, qRT-PCR, Western blot; PMID 28413473, 25367080
- CDH1 (cadherin 1): Western blot; PMID 28411308
- CYP1B1 (cytochrome P450 family 1 subfamily B member 1): Immunohistochemistry, Luciferase reporter assay, qRT-PCR, Western blot; PMID 25860934
- E2F3 (E2F transcription factor 3): Luciferase reporter assay, qRT-PCR, Western blot; PMID 28413473, 25367080
- PTEN (phosphatase and tensin homolog): Western blot; PMID 28411308

Weak evidence from Flow, Immunocytochemistry, Next Generation Sequencing (NGS), qRT-PCR, PMID 26815014 (1):
HIF1A

Weak evidence from HITS-CLIP, PMID 19536157 (6):
ABCF2 EFHB RBM8A TM4SF19 TRAF1 TUBD1

Weak evidence from HITS-CLIP, PMID 23313552 (1):
- OR7D2 (olfactory receptor family 7 subfamily D member 2)

Weak evidence from HITS-CLIP, PMID 23706177 (1):
KCNE4

Weak evidence from HITS-CLIP, PMID 23824327 (10):
HPS4 ACTR1A SC5D ZNF621 MTAP PXMP4 YY2 EID2 SLC35F6 SLC11A2

Weak evidence from HITS-CLIP, PMID 27418678 (4):
PSMB9, MOG, ARSD, NAA20

Weak evidence from PAR-CLIP, PMID 20371350 (4):
- ZNF703 (zinc finger protein 703)
- ZNF525 (zinc finger protein 525)
- GTF2E1 (general transcription factor IIE subunit 1)
- MDM2 (MDM2 proto-oncogene)

Weak evidence from PAR-CLIP, PMID 21572407 (8):
- CXCL10 (C-X-C motif chemokine ligand 10)
- SYNCRIP (synaptotagmin binding cytoplasmic RNA interacting protein)
- YOD1 (YOD1 deubiquitinase)
- HSP90AA1 (heat shock protein 90 alpha family class A member 1)
- KDELR2 (KDEL endoplasmic reticulum protein retention receptor 2)
- POLR3K (RNA polymerase III subunit K)
- CNIH1 (cornichon family member 1)
- CMIP (c-Maf inducing protein)

Weak evidence from PAR-CLIP, PMID 22012620 (1):
PKIA

Weak evidence from PAR-CLIP, PMID 22100165 (1):
ZC3H12C

Weak evidence from PAR-CLIP, PMID 23446348 (2):
FEM1B, POLR2F

Weak evidence from PAR-CLIP, PMID 23592263 (3):
- C2orf72 (chromosome 2 open reading frame 72)
- TMEM50B (transmembrane protein 50B)
- YWHAE (tyrosine 3-monooxygenase/tryptophan 5-monooxygenase activation protein epsilon)

Weak evidence from PAR-CLIP, PMID 26701625 (1):
- TPM3 (tropomyosin 3)

Weak evidence from PAR-CLIP, PMID 27292025 (2):
- NUDT3 (nudix hydrolase 3)
- ZYG11B (zyg-11 family member B, cell cycle regulator)

microRNA: hsa-miR-200c-5p
